Curated chemical-gene interactions, Comparative Toxicogenomics Database
Organism: Rattus norvegicus

Interactions in context:
- the compound inhibits the reaction [Dihydrotestosterone results in decreased activity of GAPDH protein] (PMID 10650946)
- the compound inhibits the reaction [Dihydrotestosterone results in decreased expression of IGF1R protein] (PMID 10650946)

Compound: nilutamide (MeSH C021277)
